MNXR108903: 1,2-bis(3,4-dimethoxyphenyl)propane-1,3-diol:hydrogen-peroxide oxidoreductase

Reaction: 3,4-dimethoxybenzaldehyde (MNXM2607) + 1-(3,4-dimethoxyphenyl)ethane-1,2-diol (MNXM5408) + H2O (WATER) = 1,2-bis-(3,4-dimethoxyphenyl)propane-1,3-diol (MNXM4936) + H2O2 (MNXM732620)
Mass and charge balanced.
Compounds:
- 3,4-dimethoxybenzaldehyde (MNXM2607; chebi:17098), C9H10O3, charge 0, SMILES COC1=C(OC)C=C(C=O)C=C1
- 1-(3,4-dimethoxyphenyl)ethane-1,2-diol (MNXM5408; chebi:17007), C10H14O4, charge 0, SMILES COC1=C(OC)C=C(C(O)CO)C=C1
- H2O (WATER; mnx:WATER), H2O, charge 0, SMILES [H]O[H]
- 1,2-bis-(3,4-dimethoxyphenyl)propane-1,3-diol (MNXM4936; chebi:27670), C19H24O6, charge 0, SMILES COC1=C(OC)C=C(C(O)C(CO)C2=CC(OC)=C(OC)C=C2)C=C1
- H2O2 (MNXM732620; chebi:16240), H2O2, charge 0, SMILES [H]OO[H]
EC numbers: 1.11.1.14 (lignin peroxidase)

The same reaction in each source database:
- KEGG R04461 (1,2-bis(3,4-dimethoxyphenyl)propane-1,3-diol:hydrogen-peroxide oxidoreductase): 1,2-Bis(3,4-dimethoxyphenyl)propane-1,3-diol + Hydrogen peroxide <=> Veratraldehyde + 1-(3,4-Dimethoxyphenyl)ethane-1,2-diol + H2O
- ModelSEED rxn11608 (1,2-bis(3,4-dimethoxyphenyl)propane-1,3-diol:hydrogen-peroxide oxidoreductase; 1,2-bis(3,4-dimethoxyphenyl)propane-1,3-diol:hydrogen-peroxide; R04461): H2O2 + 1,2-Bis(3,4-dimethoxyphenyl)propane-1,3-diol = H2O + Veratraldehyde + 1-(3,4-Dimethoxyphenyl)ethane-1,2-diol
